MNXR166053: glycine N-acyltransferase

Reaction: glycine (MNXM29) + an acyl-CoA (MNXM729257) = CoA (MNXM727276) + an N-acylglycine (MNXM96375)
Not balanced or not checked.
Compounds:
- glycine (MNXM29; chebi:57305), C2H5NO2, charge 0, SMILES [NH3+]CC(=O)[O-]
- an acyl-CoA (MNXM729257; chebi:58342), C22H31N7O17P3S*, charge -4, SMILES [*]C(=O)SCCNC(=O)CCNC(=O)[C@H](O)C(C)(C)COP(=O)([O-])OP(=O)([O-])OC[C@H]1O[C@@H](N2C=NC3=C2N=CN=C3N)[C@H](O)[C@@H]1OP(=O)([O-])[O-]
- CoA (MNXM727276; chebi:57287), C21H32N7O16P3S, charge -4, SMILES CC(C)(COP(=O)([O-])OP(=O)([O-])OC[C@H]1O[C@@H](N2C=NC3=C2N=CN=C3N)[C@H](O)[C@@H]1OP(=O)([O-])[O-])[C@@H](O)C(=O)NCCC(=O)NCCS
- an N-acylglycine (MNXM96375; chebi:57670), C3H3NO3*, charge -1, SMILES [*]C(=O)NCC(=O)[O-]
EC numbers: 2.3.1.13 (glycine N-acyltransferase)

The same reaction in each source database:
- Rhea 19869: an acyl-CoA + glycine = an N-acylglycine + CoA + H(+)
